Organism: Caldivirga maquilingensis (strain ATCC 700844 / DSM 13496 / JCM 10307 / IC-167)

Sub-pathway: 4-methyl-5-(2-phosphoethyl)-thiazole from 5-(2-hydroxyethyl)-4-methylthiazole
Step 1 of 1: Hydroxyethylthiazole kinase, gene thiM (Cmaq_0062), UniProt A8M9N5, EC 2.7.1.50
  5-(2-hydroxyethyl)-4-methylthiazole + ATP = 4-methyl-5-(2-phosphooxyethyl)-thiazole + ADP + H(+) [RHEA:24212]
  Cofactors: Mg(2+)
  Function: Catalyzes the phosphorylation of the hydroxyl group of 4-methyl-5-beta-hydroxyethylthiazole (THZ).
  Evidence for the pathway: by sequence model

Sub-pathway: thiamine phosphate from 4-amino-2-methyl-5-diphosphomethylpyrimidine and 4-methyl-5-(2-phosphoethyl)-thiazole
Step 1 of 1: Thiamine-phosphate synthase, gene thiE (Cmaq_0061), UniProt A8M9N4, EC 2.5.1.3
  2-[(2R,5Z)-2-carboxy-4-methylthiazol-5(2H)-ylidene]ethyl phosphate + 4-amino-2-methyl-5-(diphosphooxymethyl)pyrimidine + 2 H(+) = thiamine phosphate + CO2 + diphosphate [RHEA:47844]
  2-(2-carboxy-4-methylthiazol-5-yl)ethyl phosphate + 4-amino-2-methyl-5-(diphosphooxymethyl)pyrimidine + 2 H(+) = thiamine phosphate + CO2 + diphosphate [RHEA:47848]
  4-methyl-5-(2-phosphooxyethyl)-thiazole + 4-amino-2-methyl-5-(diphosphooxymethyl)pyrimidine + H(+) = thiamine phosphate + diphosphate [RHEA:22328]
  Cofactors: Mg(2+)
  Function: Condenses 4-methyl-5-(beta-hydroxyethyl)thiazole monophosphate (THZ-P) and 2-methyl-4-amino-5-hydroxymethyl pyrimidine pyrophosphate (HMP-PP) to form thiamine monophosphate (TMP).
  Evidence for the pathway: by sequence model

Pathway: thiamine diphosphate biosynthesis (cofactor biosynthesis) in Caldivirga maquilingensis (strain ATCC 700844 / DSM 13496 / JCM 10307 / IC-167).
